Pathway figure: Identification of the genes in the MAPK signaling pathway that harbor or are in the close proximity of SNPs associated with feed efficiency
Paper: Single nucleotide polymorphisms and haplotypes associated with feed efficiency in beef cattle. Nick VL Serão, et al. BMC Genet. 2013;14:94-94. PMC3819741, Figure 2
Possible Homo sapiens genes, matched automatically to the figure's text: DAO, NGF, MPI, SRF, JUN, SPR, ATF2, CA1, FAS, DAXX, MAX, CD14, ECSIT

Caption: Identification of the genes in the MAPK signaling pathway that harbor or are in the close proximity of SNPs associated with feed efficiency. Pathway components marked with a star harbor or are in the proximity of SNPs associated with feed efficiency.
